Causal activity model. Organism: Saccharomyces cerevisiae S288C.

1. 2-(3-amino-3-carboxypropyl)histidine synthase activity, enabled by CPX-2581 [direct assay: PMID 34154323]
   occurs in: cytoplasm [PMID 14562095]
   part of: protein histidyl modification to diphthamide [PMID 34154323]

Gene products: CPX-2581

Model: 2-(3-amino-3-carboxypropyl)histidine synthase complex